Enzyme: thiamine diphosphokinase
EC 2.7.6.2
Class: Transferases > Transferring phosphorus-containing groups > Diphosphotransferases
Systematic name: ATP:thiamine diphosphotransferase
Also called: thiamin kinase; thiamine pyrophosphokinase; ATP:thiamin pyrophosphotransferase; thiamin pyrophosphokinase; thiamin pyrophosphotransferase; thiaminokinase; thiamin:ATP pyrophosphotransferase; TPTase

Reaction:
  ATP + thiamine = AMP + thiamine diphosphate

Reactions in KEGG:
  ATP + Thiamine <=> AMP + Thiamin diphosphate (R00619)

Substrates:
  ATP; thiamine

Products:
  AMP; thiamine diphosphate

Pathways:
  Thiamine metabolism (map00730)
  Metabolic pathways (map01100)

Orthologs:
  thiamine pyrophosphokinase (thiN, TPK1, K00949): human TPK1; budding yeast THI80; Arabidopsis TPK1, TPK2

History:
  EC 2.7.6.2 created 1961

References:
  Leuthardt F and Nielsen H. Phosphorylation biologique de la thiamine. Helv Chim Acta 35:1196-1209 (1952)
  Shimazono N et al. Mechanism of transpyrophosphorylation with thiamine pyrophosphokinase. J Biochem (Tokyo) 46:959-961 (1959)
  STEYN-PARVE EP. Partial purification and properties of thiaminokinase from yeast. Biochim Biophys Acta 8:310-24 (1952) PMID:14934742
